Microbiota dysbiosis alters gastric epithelial cell signaling pathways
Microbiota and gastric cancer: from molecular mechanisms to therapeutic strategies. Zhou Chen, et al. Front Cell Infect Microbiol. 2025;15(NA). PMC12170596, F3

Microbiota dysbiosis alters gastric epithelial cell signaling pathways. H. pylori promotes nuclear accumulation and transcriptional activity of YAP and β-catenin in gastric epithelial cells, leading to activation of target genes CDX2, LGR5, and RUVBL1, facilitating cell proliferation and expansion, ultimately resulting in GC development. H. pylori also induces the expression of IL-11 and cancer-related genes Ptger4 and TGF-β. H. pylori enhances autophagy gene ATG16L1, increasing IL-8 production, driving carcinogenesis. H. pylori induces the expression of G6PD and D-LDH in host cells, facilitating glycolysis, and energy production. F. nucleatum upregulates transcription factor SP1, activates lncRNA ENO1-IT1 transcription, guides KAT7 histone acetyltransferase to modify target gene ENO1, increasing host cell glycolysis. δ-valerobetaine produced by various bacteria inhibits mitochondrial FAO and increases lipid accumulation via transcription factor PPAR-α. SCFAs serve as substrates for lipid synthesis. Additionally, the microbiota can induce sustained inflammatory responses, generate ROS, causing DNA fragmentation, membrane disintegration, and protein misfolding through modification of key substrates such as nucleic acids, lipids, and proproteins, leading to cellular senescence, secretion of SASPs, and accelerated tumor growth. EBV infection can activate the cGAS-STING pathway and upregulate the expression of OLFM4, thereby leading to the activation of YAP in recipient cells

Possible Homo sapiens genes, matched automatically to the figure's text: ATG16L1, CTNNB1, PTGER4, SP1, G6PD, CGAS, OLFM4, LGR5, ENO1-IT1, CDX2, RUVBL1
